Resolution of Sister Chromatid Cohesion

Organism: Homo sapiens
Source: Reactome R-HSA-2500257; GO: mitotic sister chromatid segregation (GO:0000070)

Parent pathway: Mitotic Prometaphase

The resolution of sister chromatids in mitotic prometaphase involves removal of cohesin complexes from chromosomal arms, with preservation of cohesion at centromeres (Losada et al. 1998, Hauf et al. 2001, Hauf et al. 2005).
CDK1-mediated phosphorylation of cohesin-bound CDCA5 (Sororin) at threonine T159 provides a docking site for PLK1, enabling PLK1-mediated phosphorylation of cohesin subunits STAG2 (SA2) and RAD21 (Hauf et al. 2005, Dreier et al. 2011, Zhang et al. 2011). Further phosphorylation of CDCA5 by CDK1 results in dissociation of CDCA5 from cohesin complex, which restores the activity of WAPAL in removing STAG2-phosphorylated cohesin from chromosomal arms (Hauf et al. 2005, Gandhi et al. 2006, Kueng et al. 2006, Shintomi and Hirano 2006, Nishiyama et al. 2010, Zhang et al. 2011).
At centromeres, kinetochore proteins shugoshins (SGOL1 and SGOL2) enable PP2A-B56 (also a kinetochore constituent) to dephosphorylate the STAG2 subunit of centromeric cohesin. Dephosphorylation of STAG2 enables maintenance of centromeric cohesion, thus preventing separation of sister chromatids until anaphase (Salic et al. 2004, Kitajima et al. 2004, Kitajima et al. 2005, Kitajima et al. 2006).
References, PMID: 15737063, 21111234, 15339662, 9649503, 21987589, 14730319, 17112726, 11509732, 15723797, 17113138, 16541025, 21878504, 19696148

Steps, following the curated links (steps without a link are placed after those that make their inputs):

Step 1. FIRRM binds PLK1
FIRRM (also known as Apolo1, FINGL1-interacting regulator of recombination and mitosis, FLIP or C1orf112) colocalizes with PLK1 to kinetochores during prometaphase. The N-terminus of FIRRM (amino acids 1-176) binds to the C-terminal polo-box domain (PBD) of PLK1 (Xu et al. 2021).
p-T210-PLK1 + FIRRM → FIRRM:p-T210-PLK1
Location: cytosol
Where:
  p-T210-PLK1: with O-phospho-L-threonine at 210
  FIRRM:p-T210-PLK1 = complex of p-T210-PLK1, FIRRM
References, PMID: 34260926
Next: step 2

Step 2. PLK1 phosphorylates FIRRM at S43
PLK1 phosphorylates FIRRM (also known as Apolo1 or FLIP) at serine residue S43, which increases the binding affinity of FIRRM for PLK1 (Xu et al. 2021).
FIRRM:p-T210-PLK1 + ATP → ADP + p-S43-FIRRM:p-T210-PLK1
Location: cytosol
Enzyme or catalyst: FIRRM:p-T210-PLK1, protein serine/threonine kinase activity (active unit: p-T210-PLK1) (EC 2.7.11.-)
Where:
  p-S43-FIRRM:p-T210-PLK1 = complex of p-T210-PLK1, p-S43-FIRRM
  p-S43-FIRRM: with O-phospho-L-serine at 43
References, PMID: 34260926
Next: step 3

Step 3. PLK1 phosphorylates FIRMM at S744
PLK1 phosphorylates FIRRM (also known as Apolo1 or FLIP or C1orf112) on a conserved serine residue S744, in the PP1 interaction motif KVVSF, thus inhibiting association of FIRRM with PPP1CC. PPP1CC not bound to FIRRM is able to dephosphorylate PLK1 on threonine residue T210, thus inactivating it. As PLK1 also phosphorylates FIRRM on S43, which positively affects FIRRM association with PLK1 and promotes PLK1 kinase activity at kinetochores, it is plausible that PLK1-mediated phosphorylation of FIRRM at S744 succeeds the phosphorylation at S43 and creates a negative feedback loop. This negative feedback loop involving FIRRM, PLK1, and PPP1CC is proposed to fine-tune PLK1 catalytic activity at kinetochores during prometaphase and enable timely segregation of replicated chromosomes during metaphase (Xu et al. 2021).
p-S43-FIRRM:p-T210-PLK1 + ATP → p-T210-PLK1 + ADP + p-S43,S744-FIRRM
Location: cytosol
Enzyme or catalyst: p-S43-FIRRM:p-T210-PLK1, protein serine/threonine kinase activity (active unit: PLK1) (EC 2.7.11.-)
Where:
  p-S43,S744-FIRRM: with O-phospho-L-serine at 43, O-phospho-L-serine at 744
References, PMID: 34260926

Step 4. Kinetochore assembly
The kinetochore assembly on centromeres of replicated chromosomes is completed by mitotic prometaphase. Some kinetochore components are associated with centromeres throughout the cell cycle while others associate with centromeres during mitosis. The sequential kinetochore assembly and kinetochore dynamics is not shown here. For a review of this process, please refer to Cheeseman and Desai 2008.
2 Microtubule-bound kinetochore [cytosol] + Sister Centromeres:Ac-Cohesin:PDS5:CDCA5:WAPAL [chromosome, centromeric region] → Ac-Cohesin:PDS5:CDCA5:WAPAL:Sister Centromeres:Kinetochores:Microtubules [chromosome, centromeric region]
Where:
  Microtubule-bound kinetochore = complex of Kinetochore, 15 Microtubule
  Kinetochore = complex of KIF2C, RCC2, RZZ complex, PPP1CC, RPS27, MAD1L1, Kif2B, AHCTF1, PP2A, Clasp1, CLIP1, SKA1, CDC20, BUB1, RanGap1, CCAN network, Mitotic checkpoint complex, Clasp2, CENPA, RANBP2, PLK1, SPDL1, INCENP, NudC, KIF18A, MAPRE1, CKAP5, Nup107-160 complex, TAOK1, SGO1, Chromosome passenger complex, KMN network, NDEL1, SKA2, XPO1, NDE1, B9D2, SGO2, CENPF, CENPE, PAFAH1B1, ERCC6L, Kif2a, Dynein complex
  RZZ complex = complex of Zwilch, ZW10, KNTC1
  PP2A = complex of PP2A regulatory subunit B56, PP2A-catalytic subunit C, PP2A-subunit A
  PP2A regulatory subunit B56 = any of PPP2R5A, PPP2R5B, PPP2R5D, PPP2R5C, PPP2R5E
  PP2A-catalytic subunit C = any of PPP2CA, PPP2CB
  PP2A-subunit A = any of PPP2R1A, PPP2R1B
  CCAN network = complex of CENP-(H,I, K) complex, CENPM, APITD1 (CENPS), CENP-O complex, CENPT, CENPN, CENPC1, CENPL
  CENP-(H,I, K) complex = complex of CENPI, CENPK, CENPH
  CENP-O complex = complex of CENPP, MLF1IP (CENPU), CENPO, CENPQ, ITGB3BP
  Mitotic checkpoint complex = complex of CDC20, BUB1B, BUB3, MAD2L1
  Nup107-160 complex = complex of Nup107, SEC13, NUP98-5, Nup37, Nup133, SEH1L-1, Nup85, Nup160, Nup43
  Chromosome passenger complex = complex of CDCA8, AURKB, INCENP, BIRC5
  KMN network = complex of KNL1:ZWINT, NDC80 complex, Mis12 complex
  KNL1:ZWINT = complex of KNL1, Zwint
  NDC80 complex = complex of SPC24, NUF2, SPC25, NDC80
  Mis12 complex = complex of DSN1, PMF1, MIS12, NSL1
  Dynein complex = complex of 2 DLCs, 2 DLIs, DHC dimer, 2 DICs
  DLCs = any of DYNLL1, DYNLL2
  DLIs = any of DYNC1LI2, DYNC1LI1
  DHC dimer = complex of 2 DYNC1H1
  DICs = any of DYNC1I1, DYNC1I2
  Microtubule = complex of 13 Microtubule protofilament
  Sister Centromeres:Ac-Cohesin:PDS5:CDCA5:WAPAL = complex of Sister Centromere, Centromere:Ac-Cohesin:PDS5:CDCA5:WAPAL
  Centromere:Ac-Cohesin:PDS5:CDCA5:WAPAL = complex of Sister Centromere, Ac-Cohesin:PDS5:CDCA5:WAPAL
  Ac-Cohesin:PDS5:CDCA5:WAPAL = complex of PDS5, FOE (WAPL), Acetylated Cohesin Complex, CDCA5
  PDS5 = any of PDS5A, PDS5B
  Acetylated Cohesin Complex = complex of SMC1A, STAG2, STAG1, RAD21, Ac-SMC3
  Ac-SMC3: with N6-acetyl-L-lysine at 105, N6-acetyl-L-lysine at 106
  Ac-Cohesin:PDS5:CDCA5:WAPAL:Sister Centromeres:Kinetochores:Microtubules = complex of Ac-Cohesin:PDS5:WAPAL:Centromere:Kinetochore, Sister Centromere:Kinetochore, 30 Microtubule
  Ac-Cohesin:PDS5:WAPAL:Centromere:Kinetochore = complex of Sister Centromere:Kinetochore, Ac-Cohesin:PDS5:CDCA5:WAPAL
  Sister Centromere:Kinetochore = complex of Sister Centromere, Kinetochore
References, PMID: 18097444
Follows, from another pathway: CDCA5 (Sororin) enables cohesion of sister centromeres (in Establishment of Sister Chromatid Cohesion); Kinetochore capture of astral microtubules (in Mitotic Prometaphase)
Next: step 5

Step 5. CDK1 phosphorylates CDCA5 (Sororin) at centromeres
Phosphorylation of CDCA5 (Sororin) coincides with dissociation of CDCA5 from chromosomal arms in prometaphase, but phosphorylated CDCA5 persists on centromeres throughout prophase and metaphase. Several serine and threonine residues in CDCA5 are phosphorylated by CDK1 in prometaphase, but only the three sites that perfectly match the CDK1 consensus phosphorylation sequence are shown here - serines S21 and S75 and threonine T159 (Drier et al. 2011, Zhang et al. 2011).
Ac-Cohesin:PDS5:CDCA5:WAPAL:Sister Centromeres:Kinetochores:Microtubules [chromosome, centromeric region] + 3 ATP [cytosol] → 3 ADP [cytosol] + Ac-Cohesin:PDS5:p-CDCA5:WAPAL:Sister Centromeres:Kinetochores:Microtubules [chromosome, centromeric region]
Enzyme or catalyst: CCNB1,CCNB2:p-T161-CDK1 [cytosol], cyclin-dependent protein serine/threonine kinase activity (EC 2.7.11.22)
Where:
  Ac-Cohesin:PDS5:p-CDCA5:WAPAL:Sister Centromeres:Kinetochores:Microtubules = complex of 2 Sister Centromere, 2 Microtubule-bound kinetochore, PDS5, FOE (WAPL), p-S21,S75,T159-CDCA5, Acetylated Cohesin Complex
  p-S21,S75,T159-CDCA5: with O-phospho-L-threonine at 159, O-phospho-L-serine at 21, O-phospho-L-serine at 75
  CCNB1,CCNB2:p-T161-CDK1 = any of CCNB1:p-T161-CDK1, CCNB2:p-T161-CDK1
  CCNB1:p-T161-CDK1 = complex of CCNB1, p-T161-CDK1
  p-T161-CDK1: with O-phospho-L-threonine at 161
  CCNB2:p-T161-CDK1 = complex of CCNB2, p-T161-CDK1
References, PMID: 21987589, 21878504
Next: step 6

Step 6. Phosphorylation of cohesin by PLK1 at centromeres
Prior to anaphase onset, sister-chromatids are held together by cohesin complexes distributed along chromosomal arms and at centromeres. In prometaphase, PLK1, likely recruited to cohesin complexes by binding to CDK1-phosphorylated CDCA5 (Sororin) (Zhang et al. 2011), phosphorylates cohesin subunits STAG2 (SA2) and RAD21 (Hauf et al. 2005). PLK1-mediated phosphorylation of cohesin subunits at centromeres is counteracted by the phosphatase activity of PP2A complex (containing the regulatory subunit B56 i.e. PPP2R5), which is recruited to the kinetochore by shugoshin proteins, SGOL1 and SGOL2 (Kitajima et al. 2006). Therefore, while cohesin complexes dissociate from chromosomal arms in prometaphase (Hauf et al. 2001), they remain bound to centromeres until anaphase onset (Hauf et al. 2001, Hauf et al. 2005, Kitajima et al. 2006). When separase is activated after its inhibitor securin is degraded by APC/C at the onset of anaphase, RAD21 is cleaved by separase. Phosphorylation of RAD21 by PLK1 facilitates subsequent cleavage of RAD21 by separase (Hauf et al. 2005). There are several potential PLK1 phosphorylation sites in STAG2 and RAD21, but the exact positions of in vivo phosphorylation of STAG2 and RAD21 by PLK1 have not been explicitly established (Hauf et al. 2005).
2 ATP [cytosol] + Ac-Cohesin:PDS5:p-CDCA5:WAPAL:Sister Centromeres:Kinetochores:Microtubules [chromosome, centromeric region] → p-STAG2,RAD21-Ac-Cohesin:PDS5:p-CDCA5:WAPAL:Sister Centromeres:Kinetochores:Microtubules [chromosome, centromeric region] + 2 ADP [cytosol]
Enzyme or catalyst: p-T210-PLK1 [cytosol], protein serine/threonine kinase activity (EC 2.7.11.-)
Where:
  p-STAG2,RAD21-Ac-Cohesin:PDS5:p-CDCA5:WAPAL:Sister Centromeres:Kinetochores:Microtubules = complex of 2 Sister Centromere, 2 Microtubule-bound kinetochore, PDS5, FOE (WAPL), p-S21,S75,T159-CDCA5, p-STAG2,RAD21-Ac-Cohesin
  p-STAG2,RAD21-Ac-Cohesin = complex of p-RAD21, SMC1A, STAG1, p-STAG2, Ac-SMC3
  p-RAD21: with O-phospho-L-serine at 454
  p-STAG2: with phosphorylated residue
References, PMID: 11509732, 15737063, 16541025
Follows, from another pathway: PLK1 phosphorylates BORA (in Regulation of PLK1 Activity at G2/M Transition)
Next: step 7

Step 7. PP2A-B56 dephosphorylates centromeric cohesin
PLK1-mediated phosphorylation of the STAG2 subunit of centromeric cohesin (Hauf et al. 2005) is counteracted by the kinetochore PP2A phosphatase, containing the 56 kDa regulatory B subunit (PP2A-B56 i.e. PP2A-PPP2R5). PP2A-B56 is recruited to the centromeric cohesin complex by shugoshin proteins (SGOL1 and SGOL2) (Kitajima et al. 2006), which are also kinetochore constituents (Cheeseman and Desai 2008). SGOL1 localization to centromeres is sustained by the interaction with histone H2A possessing the phosphorylation of T120 which is introduced by the protein kinase BUB1, and heterochromatin protein HP1 (Kitajima et al. 2005, Kawashima et al. 2010, Yamagishi et al. 2008). Shugoshin- and PP2A-B56-regulated dephosphorylation of centromeric STAG2 ensures that the cohesin complex remains bound to centromeres throughout prometaphase and metaphase, thereby preventing premature separation of sister chromatids (Salic et al. 2004, Kitajima et al. 2004, Kitajima et al. 2005, Kitajima et al. 2006).
p-STAG2,RAD21-Ac-Cohesin:PDS5:p-CDCA5:WAPAL:Sister Centromeres:Kinetochores:Microtubules [chromosome, centromeric region] + H2O [cytosol] → p-RAD21-Ac-Cohesin:PDS5:p-CDCA5:WAPAL:Sister Centromeres:Kinetochores:Microtubules [chromosome, centromeric region] + Pi [cytosol]
Enzyme or catalyst: p-STAG2,RAD21-Ac-Cohesin:PDS5:p-CDCA5:WAPAL:Sister Centromeres:Kinetochores:Microtubules [chromosome, centromeric region], protein serine/threonine phosphatase activity (EC 3.1.3.16)
Where:
  p-RAD21-Ac-Cohesin:PDS5:p-CDCA5:WAPAL:Sister Centromeres:Kinetochores:Microtubules = complex of 2 Sister Centromere, 2 Microtubule-bound kinetochore, PDS5, FOE (WAPL), p-S21,S75,T159-CDCA5, p-RAD21-Ac-Cohesin
  p-RAD21-Ac-Cohesin = complex of p-RAD21, SMC1A, STAG2, STAG1, Ac-SMC3
References, PMID: 15723797, 15737063, 15339662, 18716626, 16541025, 19965387, 14730319, 18097444

Step 8. CDK1 phosphorylates CDCA5 (Sororin) at chromosomal arms
Phosphorylation of CDCA5 (Sororin) coincides with dissociation of CDCA5 from chromosomal arms in prometaphase. Several serine and threonine residues in CDCA5 are phosphorylated by CDK1 in prometaphase, but only the three sites that perfectly match the CDK1 consensus phosphorylation sequence are shown here - serines S21 and S75 and threonine T159 (Drier et al. 2011, Zhang et al. 2011).
Sister Chromosomal Arms:Ac-Cohesin:PDS5:CDCA5:WAPAL [chromosome] + 3 ATP [cytosol] → 3 ADP [cytosol] + Sister Chromosomal Arms:Ac-Cohesin:PDS5:p-CDCA5:WAPAL [chromosome]
Enzyme or catalyst: CCNB1,CCNB2:p-T161-CDK1 [cytosol], cyclin-dependent protein serine/threonine kinase activity (EC 2.7.11.22)
Where:
  Sister Chromosomal Arms:Ac-Cohesin:PDS5:CDCA5:WAPAL = complex of Ac-Cohesin:PDS5:CDCA5:WAPAL, 2 Sister Chromatid
  Sister Chromosomal Arms:Ac-Cohesin:PDS5:p-CDCA5:WAPAL = complex of 2 Sister Chromatid, Ac-Cohesin:PDS5:p-CDCA5:WAPAL
  Ac-Cohesin:PDS5:p-CDCA5:WAPAL = complex of FOE (WAPL), Ac-Cohesin Complex, p-S21,S75,T159-CDCA5, PDS5
  Ac-Cohesin Complex = complex of STAG2, SMC1A, RAD21, STAG1, Ac-SMC3
References, PMID: 21987589, 21878504
Follows, from another pathway: CDCA5 (Sororin) enables cohesion of sister chromosomal arms (in Establishment of Sister Chromatid Cohesion)
Next: step 9

Step 9. Phosphorylation of cohesin by PLK1 at chromosomal arms
Prior to anaphase onset, sister-chromatids are held together by cohesin complexes. PLK1-dependent phosphorylation of the cohesin subunit STAG2 (SA2) (Hauf et al. 2005) promotes dissociation of cohesins from chromosomal arms in prometaphase (Hauf et al. 2001). Besides phosphorylating STAG2, PLK1 also phosphorylates RAD21 cohesin subunit, but the phosphorylation of RAD21 is not required for the dissociation of cohesin from chromosomal arms in early mitosis (Hauf et al. 2005). There are several potential PLK1 phosphorylation sites in STAG2 and RAD21, but the exact positions of in vivo phosphorylation of STAG2 and RAD21 by PLK1 have not been explicitly established (Hauf et al. 2005). It is likely that the phosphorylation of cohesin-bound CDCA5 (Sororin) by CDK1 creates a docking site for PLK1 at threonine T159 of CDCA5, thus enabling PLK1 to phosphorylate cohesin subunits (Zhang et al. 2011).
Sister Chromosomal Arms:Ac-Cohesin:PDS5:p-CDCA5:WAPAL [chromosome] + 2 ATP [cytosol] → Sister Chromosomal Arms:p-STAG2,RAD21-Ac-Cohesin:PDS5:p-CDCA5:WAPAL [chromosome] + 2 ADP [cytosol]
Enzyme or catalyst: p-T210-PLK1 [cytosol], protein serine/threonine kinase activity (EC 2.7.11.-)
Where:
  Sister Chromosomal Arms:p-STAG2,RAD21-Ac-Cohesin:PDS5:p-CDCA5:WAPAL = complex of p-STAG2,RAD21-Ac-Cohesin:PDS5:p-CDCA5:WAPAL, 2 Sister Chromatid
  p-STAG2,RAD21-Ac-Cohesin:PDS5:p-CDCA5:WAPAL = complex of p-STAG2,RAD21-Ac-Cohesin, FOE (WAPL), p-S21,S75,T159-CDCA5, PDS5
References, PMID: 11509732, 15241476, 15737063, 21987589, 11931760
Follows, from another pathway: PLK1 phosphorylates BORA (in Regulation of PLK1 Activity at G2/M Transition)
Next: step 10

Step 10. Resolution of sister chromatids
Cohesin complexes dissociate from chromosomal arms in prometaphase, leading to sister chromatid resolution. Sister chromatid resolution involves separation of sister chromosomal arms while cohesion at sister centromeres persists (Losada et al. 1998, Hauf et al. 2001, Hauf et al. 2005). Cohesin and CDCA5 (Sororin) simultaneously dissociate from chromosomal arms in prometaphase (Nishiyama et al. 2010, Zhang et al. 2011). This process, triggered by CDK1-mediated phosphorylation of CDCA5 (Dreier et al. 2011, Zhang et al. 2011) and PLK1-mediated phosphorylation of the STAG2 cohesin subunit (Hauf et al. 2005), is controlled by WAPAL (Gandhi et al. 2006, Kueng et al. 2006, Shintomi and Hirano 2009). WAPAL controls cohesion of sister chromatids likely through competing with CDCA5 for binding to cohesin-associated PDS5 (PDS5A and PDS5B) (Nishiyama et al. 2010). While the interaction of WAPAL with PDS5 depends on CDCA5 (Nishiyama et al. 2010), WAPAL maintains its association with cohesin through interaction with cohesin subunits (Kueng et al. 2006, Shintomi and Hirano 2009).
Sister Chromosomal Arms:p-STAG2,RAD21-Ac-Cohesin:PDS5:p-CDCA5:WAPAL [chromosome] → 2 Sister Chromatid [chromosome] + p-S21,S75,T159-CDCA5 [cytosol] + p-Ac-Cohesin:PDS5:WAPAL [cytosol]
Where:
  p-Ac-Cohesin:PDS5:WAPAL = complex of PDS5, p-Ac-Cohesin, FOE (WAPL)
  p-Ac-Cohesin = complex of p-RAD21, Ac-SMC3, STAG1, p-STAG2, SMC1A
References, PMID: 11509732, 16682347, 15737063, 21111234, 17113138, 9649503, 21987589, 21878504, 17112726, 19696148
Next: step 11

Step 11. Deacetylation of cohesin
HDAC8 deacetylates cohesin in prometaphase, after cohesin dissociates from chromosomal arms (Deardorff et al. 2012).
2 CoA-SH + p-Ac-Cohesin:PDS5:WAPAL → 2 Ac-CoA + p-Cohesin:PDS5:WAPAL
Location: cytosol
Enzyme or catalyst: HDAC8, histone deacetylase activity (EC 3.5.1.98)
Where:
  CoA-SH = coenzyme A(4-)
  Ac-CoA = acetyl-CoA(4-)
  p-Cohesin:PDS5:WAPAL = complex of PDS5, p-Cohesin, FOE (WAPL)
  p-Cohesin = complex of p-RAD21, STAG1, p-STAG2, SMC1A, SMC3
  HDAC8 = any of HDAC8-1
References, PMID: 22885700

Step 12. FIRRM binds PPP1CC
The C-terminus of FIRRM (also known as Apolo1 or FLIP or C1orf112) contains a canonical PP1 docking motif KVVSF and binds to PP1gamma (PPP1CC), inhibiting PPP1CC-mediated dephosphorylation of the PLK1 threonine residue T210. The phosphorylation of the RV[S/T]F motifs is a general mechanism for negative control of the interaction of PP1 with its regulatory proteins. The serine residue S744 in the KVVSF motif of FIRRM is highly conserved among different vertebrate species, but overall is the least conserved residue of the KVVSF motif. Phosphorylation of FIRRM at S744 by PLK1 negatively regulates FIRRM binding to PPP1CC (Xu et al. 2021).
PPP1CC + FIRRM → FIRRM:PPP1CC
Location: cytosol
Where:
  FIRRM:PPP1CC = complex of PPP1CC, FIRRM
References, PMID: 34260926

Step 13. PPP1CC dephosphorylates PLK1
PP1gamma (PPP1CC), a kinetochore component, dephosphorylates PLK1 at threonine residue T210 in a time-dependent manner. PPP1CC-mediated dephosphorylation of p-T210-PLK1 is attenuated by binding of FIRMM (also known as Apolo1 or FLIP) to PPP1CC (Xu et al. 2021).
p-T210-PLK1 + H2O → Pi + PLK1
Location: cytosol
Enzyme or catalyst: PPP1CC, protein serine/threonine phosphatase activity (EC 3.1.3.16)
Inhibitors (-): FIRRM:PPP1CC (active unit: FIRRM)
References, PMID: 34260926

Members (108): AHCTF1, AURKB, B9D2, BIRC5, BUB1, BUB1B, BUB3, CCNB1, CCNB2, CDC20, CDCA5, CDCA8, CDK1, CENPA, CENPC, CENPE, CENPF, CENPH, CENPI, CENPK, CENPL, CENPM, CENPN, CENPO, CENPP, CENPQ, CENPS, CENPT, CENPU, CKAP5, CLASP1, CLASP2, CLIP1, DSN1, DYNC1H1, DYNC1I1, DYNC1I2, DYNC1LI1, DYNC1LI2, DYNLL1, DYNLL2, ERCC6L, FIRRM, HDAC8, INCENP, ITGB3BP, KIF18A, KIF2A, KIF2B, KIF2C, KNL1, KNTC1, MAD1L1, MAD2L1, MAPRE1, MIS12, NDC80, NDE1, NDEL1, NSL1, NUDC, NUF2, NUP107, NUP133, NUP160, NUP37, NUP43, NUP85, NUP98, PAFAH1B1, PDS5A, PDS5B, PLK1, PMF1, PPP1CC, PPP2CA, PPP2CB, PPP2R1A, PPP2R1B, PPP2R5A, PPP2R5B, PPP2R5C, PPP2R5D, PPP2R5E, RAD21, RANBP2, RANGAP1, RCC2, RPS27, SEC13, SEH1L, SGO1, SGO2, SKA1, SKA2, SMC1A, SMC3, SPC24, SPC25, SPDL1, STAG1, STAG2, TAOK1, WAPL, XPO1, ZW10, ZWILCH, ZWINT